Organism: Homo sapiens
Source: CORUM
Cell line: HeLa nuclear extracts
Purification: mass spectrometry studies of complexes; pull down
Reference: PMID 23508102

Subunits (12):
- DPY30 (dpy-30 histone methyltransferase complex regulatory subunit): Protein dpy-30 homolog; 3 copies
- HCFC2 (host cell factor C2): Host cell factor 2
- BOD1L1 (biorientation of chromosomes in cell division 1 like 1): Biorientation of chromosomes in cell division protein 1-like 1
- HCFC1 (host cell factor C1): Host cell factor 1
- BOD1 (biorientation of chromosomes in cell division 1): Biorientation of chromosomes in cell division protein 1
- OGT (O-linked N-acetylglucosamine (GlcNAc) transferase): UDP-N-acetylglucosamine--peptide N-acetylglucosaminyltransferase 110 kDa subunit
- WDR5 (WD repeat domain 5): WD repeat-containing protein 5
- RBBP5 (RB binding protein 5, histone lysine methyltransferase complex subunit): Retinoblastoma-binding protein 5
- WDR82 (WD repeat domain 82): WD repeat-containing protein 82
- ASH2L (ASH2 like, histone lysine methyltransferase complex subunit): Set1/Ash2 histone methyltransferase complex subunit ASH2
- CXXC1 (CXXC finger protein 1): CXXC-type zinc finger protein 1
- SETD1B (SET domain containing 1B, histone lysine methyltransferase): Histone-lysine N-methyltransferase SETD1B

Complex: Set1B complex
Corresponding to protein CXXC1 (CFP1) , the authors refer to isoform 2 of Uniprot: Q9P0U4 (Q9P0U4-2).The authors did not specify the proteins HCFC1 and HCFC2. Both proteins are shown alternatively.
Functions: nucleus; chromatin organization; regulation of DNA-templated transcription; histone H3K4 methyltransferase activity; histone H3 methyltransferase activity
